ZMPSTE24 (zinc metallopeptidase (STE24 homolog, S. cerevisiae))
Signalling relations curated in SPIKE. Organism: Homo sapiens.

- Interacts with: FTSJ1 (Y2H) [PMID 17145710, 17353931]